Microglia activations
Neuroinflammation and blood–brain barrier dysfunction in cerebral small vessel disease: mechanisms, biomarkers, and therapeutic implications. Lixin Luo, et al. Eur J Med Res. 2026;31(NA). PMC12911272, F2

Mechanisms of microglia activations. Activations of microglia is essential in the development of CSVD. Inflammatory mediators in the brain can directly activate microglia through the NLRP3 inflammasome pathway. In addition, mitochondrial damage (ROS), metabolic changes, and the assistance of the complement system can also trigger the activation of microglia, ultimately leading to the disruption of the BBB and damage to white matter in the brain

Possible Homo sapiens genes, matched automatically to the figure's text: C3AR1, C3, ERVK-2, NLRP3, IL1A, IL1B, IL6, TNF, C5, C5AR1
